Trpv5 (MGI:MGI:2429764)
GO-CAM causal activity model. Organism: Mus musculus.

Other statements:
- Trpv5 (located in apical plasma membrane) [direct assay: PMID 12205031]